A pathway curated in 11 organisms.

Sub-pathway: sucrose from D-fructose 6-phosphate and UDP-alpha-D-glucose
Step 1 of 2:
- Probable sucrose-phosphate synthase 1 (EC 2.4.1.14), 4 proteins: beta-D-fructose 6-phosphate + UDP-alpha-D-glucose = sucrose 6(F)-phosphate + UDP + H(+)
- Probable sucrose-phosphate synthase 2 (EC 2.4.1.14), 3 proteins: beta-D-fructose 6-phosphate + UDP-alpha-D-glucose = sucrose 6(F)-phosphate + UDP + H(+)
- Probable sucrose-phosphate synthase (EC 2.4.1.14), 3 proteins: beta-D-fructose 6-phosphate + UDP-alpha-D-glucose = sucrose 6(F)-phosphate + UDP + H(+)
- Probable sucrose-phosphate synthase 3 (EC 2.4.1.14), 2 proteins: beta-D-fructose 6-phosphate + UDP-alpha-D-glucose = sucrose 6(F)-phosphate + UDP + H(+)
- Sucrose-phosphate synthase (EC 2.4.1.14), 2 proteins: beta-D-fructose 6-phosphate + UDP-alpha-D-glucose = sucrose 6(F)-phosphate + UDP + H(+)
- Sucrose-phosphate synthase 1 (EC 2.4.1.14), 1 protein: beta-D-fructose 6-phosphate + UDP-alpha-D-glucose = sucrose 6(F)-phosphate + UDP + H(+)
- Sucrose-phosphate synthase 4 (EC 2.4.1.14), 1 protein: beta-D-fructose 6-phosphate + UDP-alpha-D-glucose = sucrose 6(F)-phosphate + UDP + H(+)
- Probable sucrose-phosphate synthase 4 (EC 2.4.1.14), 1 protein: beta-D-fructose 6-phosphate + UDP-alpha-D-glucose = sucrose 6(F)-phosphate + UDP + H(+)
- Probable sucrose-phosphate synthase 5 (EC 2.4.1.14), 1 protein: beta-D-fructose 6-phosphate + UDP-alpha-D-glucose = sucrose 6(F)-phosphate + UDP + H(+)
Step 2 of 2:
- Sucrose-phosphatase 2 (EC 3.1.3.24), 3 proteins: sucrose 6(F)-phosphate + H2O = sucrose + phosphate
- Probable sucrose-phosphatase 1 (EC 3.1.3.24), 2 proteins: sucrose 6(F)-phosphate + H2O = sucrose + phosphate
- Sucrose-phosphatase 1 (EC 3.1.3.24), 2 proteins: sucrose 6(F)-phosphate + H2O = sucrose + phosphate
- Probable sucrose-phosphatase 2 (EC 3.1.3.24), 1 protein: sucrose 6(F)-phosphate + H2O = sucrose + phosphate
- Probable sucrose-phosphatase 3a (EC 3.1.3.24), 1 protein: sucrose 6(F)-phosphate + H2O = sucrose + phosphate
- Probable sucrose-phosphatase 3b (EC 3.1.3.24), 1 protein: sucrose 6(F)-phosphate + H2O = sucrose + phosphate
- Probable sucrose-phosphatase 3 (EC 3.1.3.24), 1 protein: sucrose 6(F)-phosphate + H2O = sucrose + phosphate

Pathway: sucrose biosynthesis (glycan biosynthesis).
